2'-deamino-2'-hydroxyneamine + UDP-alpha-D-glucose = kanamycin D + UDP + H(+)
Rhea reaction RHEA:35919

Left side:
- 2'-deamino-2'-hydroxyneamine [2'-deamino-2'-hydroxyneamine(3+)]: CHEBI:67213; formula C12H28N3O7, charge 3; SMILES [NH3+]C[C@H]1O[C@H](O[C@H]2[C@H](O)[C@@H](O)[C@H]([NH3+])C[C@@H]2[NH3+])[C@H](O)[C@@H](O)[C@@H]1O
- UDP-alpha-D-glucose [UDP-α-D-glucose(2−)]: CHEBI:58885; formula C15H22N2O17P2, charge -2; SMILES O=c1ccn([C@@H]2O[C@H](COP(=O)([O-])OP(=O)([O-])O[C@H]3O[C@H](CO)[C@@H](O)[C@H](O)[C@H]3O)[C@@H](O)[C@H]2O)c(=O)[nH]1
Right side:
- kanamycin D [kanamycin D(3+)]: CHEBI:72947; formula C18H38N3O12, charge 3; SMILES [NH3+]C[C@H]1O[C@H](O[C@H]2[C@H](O)[C@@H](O[C@H]3O[C@H](CO)[C@@H](O)[C@H](O)[C@H]3O)[C@H]([NH3+])C[C@@H]2[NH3+])[C@H](O)[C@@H](O)[C@@H]1O
- UDP [UDP(3−)]: CHEBI:58223; formula C9H11N2O12P2, charge -3; SMILES O=c1ccn([C@@H]2O[C@H](COP(=O)([O-])OP(=O)([O-])[O-])[C@@H](O)[C@H]2O)c(=O)[nH]1
- H(+) [hydron]: CHEBI:15378; formula H, charge 1; SMILES [H+]
Reaction SMILES (left to right): [NH3+]C[C@H]1O[C@H](O[C@H]2[C@H](O)[C@@H](O)[C@H]([NH3+])C[C@@H]2[NH3+])[C@H](O)[C@@H](O)[C@@H]1O.O=C1C=CN([C@@H]2O[C@H](COP(=O)([O-])OP(=O)([O-])O[C@H]3O[C@H](CO)[C@@H](O)[C@H](O)[C@H]3O)[C@@H](O)[C@H]2O)C(=O)N1>>[NH3+]C[C@H]1O[C@H](O[C@H]2[C@H](O)[C@@H](O[C@H]3O[C@H](CO)[C@@H](O)[C@H](O)[C@H]3O)[C@H]([NH3+])C[C@@H]2[NH3+])[C@H](O)[C@@H](O)[C@@H]1O.O=C1C=CN([C@@H]2O[C@H](COP(=O)([O-])OP(=O)([O-])[O-])[C@@H](O)[C@H]2O)C(=O)N1.[H+]
Status: approved, chemically balanced.
Cross-references: MetaCyc RXN-13148

Literature: PMID:21983602
